# RELA (RELA proto-oncogene, NF-kB subunit)

Organism: Homo sapiens
Source: TRRUST v2
Content: regulatory links found by sentence-based text mining and checked by hand

Activated targets (136):
- ABCB1 (ATP binding cassette subfamily B member 1): PMID 19763573, 18234965
- ABCG2 (ATP binding cassette subfamily G member 2 (JR blood group)): PMID 10342828
- ADORA1 (adenosine A1 receptor): PMID 9547356
- AGER (advanced glycosylation end-product specific receptor): PMID 18622638, 19616578
- AMH (anti-Mullerian hormone): PMID 15383177
- BAD (BCL2 associated agonist of cell death): PMID 20596645
- BCL2A1 (BCL2 related protein A1): PMID 11880364, 19343319, 10733571, 17000776
- BCL3 (BCL3 transcription coactivator): PMID 11387332
- BGN (biglycan): PMID 15536164
- BIRC5 (baculoviral IAP repeat containing 5): PMID 17553314, 14739605, 20126979
- BMP2 (bone morphogenetic protein 2): PMID 16835229
- BRCA2 (BRCA2 DNA repair associated): PMID 10961992
- CCL11 (C-C motif chemokine ligand 11): PMID 16604092, 10586089, 11076795, 14660485
- CCL2 (C-C motif chemokine ligand 2): PMID 10530453, 12488502, 12647268, 16206198, 16764699, 17452470, 20200316, 9388261, 10744656, 11006087, 11949945, 12218154 and 6 more
- CCL20 (C-C motif chemokine ligand 20): PMID 11749970, 22240809
- CCL22 (C-C motif chemokine ligand 22): PMID 17018379
- CCL3 (C-C motif chemokine ligand 3): PMID 16982926, 11342414, 17707233
- CCL5 (C-C motif chemokine ligand 5): PMID 11478739, 9120310, 11259372, 11389171, 11413310, 12122011, 19786024
- CCNB1 (cyclin B1): PMID 11861406, 19610058
- CCND2 (cyclin D2): PMID 18504428, 21790895
- CCR2 (C-C motif chemokine receptor 2): PMID 19156404
- CCR3 (C-C motif chemokine receptor 3): PMID 16604092
- CCR7 (C-C motif chemokine receptor 7): PMID 11830455, 19164127, 22158872
- CD40 (CD40 molecule): PMID 19164127, 9733827, 11313274, 17031478
- CD58 (CD58 molecule): PMID 9733827
- CD80 (CD80 molecule): PMID 11359799, 12860928
- CD83 (CD83 molecule): PMID 19164127
- CD86 (CD86 molecule): PMID 15895390, 15949284, 18929846, 19164127, 10586028
- CDH1 (cadherin 1): PMID 20683022
- CDK4 (cyclin dependent kinase 4): PMID 18425349
- CDK6 (cyclin dependent kinase 6): PMID 18504428
- CEACAM1 (CEA cell adhesion molecule 1): PMID 11306560
- CFI (complement factor I): PMID 10630630
- CFTR (CF transmembrane conductance regulator): PMID 11114294
- CRHR1 (corticotropin releasing hormone receptor 1): PMID 20233629
- CRP (C-reactive protein): PMID 12667216, 17704137, 17513780
- CSF1 (colony stimulating factor 1): PMID 18566389, 11949945
- CTSB (cathepsin B): PMID 15102937, 18598236
- CXCL1 (C-X-C motif chemokine ligand 1): PMID 10530453, 15958549, 11112786, 16040075
- CXCL10 (C-X-C motif chemokine ligand 10): PMID 16982926, 20164184, 24701034, 16818736, 19479051, 24257594
- CXCL12 (C-X-C motif chemokine ligand 12): PMID 17530707
- CXCR2 (C-X-C motif chemokine receptor 2): PMID 19156404, 18555777
- CXCR4 (C-X-C motif chemokine receptor 4): PMID 12690099, 16267013, 20068066, 20157762
- EBI3 (Epstein-Barr virus induced 3): PMID 9733827
- EGFR (epidermal growth factor receptor): PMID 17881446
- EPAS1 (endothelial PAS domain protein 1): PMID 20495570
- FAF1 (Fas associated factor 1): PMID 17046979
- FASLG (Fas ligand): PMID 12655294, 16770006, 10671224, 14563113, 15160330
- FGF8 (fibroblast growth factor 8): PMID 16683270
- FLT4 (fms related receptor tyrosine kinase 4): PMID 19901262
- FN1 (fibronectin 1): PMID 10649441, 10867646, 22223884
- FOXP3 (forkhead box P3): PMID 20462637, 23178569
- GATA3 (GATA binding protein 3): PMID 20660789
- GFAP (glial fibrillary acidic protein): PMID 16516312, 20471977
- GSTP1 (glutathione S-transferase pi 1): PMID 15013838
- GTF2B (general transcription factor IIB): PMID 7706261
- HBEGF (heparin binding EGF like growth factor): PMID 22641673
- HLA-A (major histocompatibility complex, class I, A): PMID 19428110
- HPSE (heparanase): PMID 14558943, 17715045
- HSD11B2 (hydroxysteroid 11-beta dehydrogenase 2): PMID 15659537
- HYAL1 (hyaluronidase 1): PMID 18718911
- ICAM1 (intercellular adhesion molecule 1): PMID 10092659, 10946302, 11463837, 11877286, 16317091, 16385502, 17121934, 19074768, 19351910, 20173029, 22001597, 22708120 and 17 more
- IFNA1 (interferon alpha 1): PMID 8035474, 15331713
- IFNB1 (interferon beta 1): PMID 10074115, 12077266, 17496231, 15955070, 16125763, 17079305, 22547704
- IFNG (interferon gamma): PMID 17407192, 18690006, 21243522, 9374532
- IL10 (interleukin 10): PMID 19124729
- IL12A (interleukin 12A): PMID 18690006
- IL12B (interleukin 12B): PMID 14688340, 18690006, 10657616, 15270850
- IL17C (interleukin 17C): PMID 21628458
- IL18 (interleukin 18): PMID 15963597, 17399992, 10227974
- IL1B (interleukin 1 beta): PMID 12686724, 14960579, 8021507, 8413223, 8679226, 9878621, 10080875, 10963848, 16433741, 17707233, 18285351, 20336759 and 1 more
- IL1RN (interleukin 1 receptor antagonist): PMID 20032313
- IL2 (interleukin 2): PMID 11035116, 18207244, 19968887, 7623820, 9233628, 11145913, 12027419, 15477007, 8814256, 8977179, 9135552, 9737979
- IL23A (interleukin 23 subunit alpha): PMID 17569750, 17707233
- IRF1 (interferon regulatory factor 1): PMID 18694960, 12077266
- IRF4 (interferon regulatory factor 4): PMID 17018379
- IRF7 (interferon regulatory factor 7): PMID 15265881, 16982926, 11877397
- JUNB (JunB proto-oncogene, AP-1 transcription factor subunit): PMID 17018379
- LCN2 (lipocalin 2): PMID 15536164, 19707556, 20220144, 24391115
- LIPE (lipase E, hormone sensitive type): PMID 17272828
- LPL (lipoprotein lipase): PMID 20200316
- MAT2A (methionine adenosyltransferase 2A): PMID 14530285
- MMP1 (matrix metallopeptidase 1): PMID 16278291, 16385502, 11376631, 16210649
- MMP12 (matrix metallopeptidase 12): PMID 20051654
- MMP13 (matrix metallopeptidase 13): PMID 12734180, 19022820
- MMP14 (matrix metallopeptidase 14): PMID 19303700, 21627988
- MMP2 (matrix metallopeptidase 2): PMID 17498959, 19303700, 20352621
- MUC2 (mucin 2, oligomeric mucus/gel-forming): PMID 12686724, 18176092
- NAMPT (nicotinamide phosphoribosyltransferase): PMID 16701870
- NCAM1 (neural cell adhesion molecule 1): PMID 19091137
- NFKB1 (nuclear factor kappa B subunit 1): PMID 20596645, 19469019
- NLRP2 (NLR family pyrin domain containing 2): PMID 18056399
- NOLC1 (nucleolar and coiled-body phosphoprotein 1): PMID 21266110
- NOS1 (nitric oxide synthase 1): PMID 17081374
- NOS2 (nitric oxide synthase 2): PMID 15350552, 17081374, 17720813, 18057724, 15170030, 16283237, 16318585, 19766095, 9712833
- NOS3 (nitric oxide synthase 3): PMID 17081374
- NOX4 (NADPH oxidase 4): PMID 20622120
- NOX5 (NADPH oxidase 5): PMID 22348975
- OPTN (optineurin): PMID 19340308
- OXTR (oxytocin receptor): PMID 21734268
- PLAU (plasminogen activator, urokinase): PMID 11689575, 17407600, 20352621
- PLAUR (plasminogen activator, urokinase receptor): PMID 19020743, 12244126
- PLIN1 (perilipin 1): PMID 17272828
- PROX1 (prospero homeobox 1): PMID 19901262
- PTAFR (platelet activating factor receptor): PMID 11502209
- PTGES (prostaglandin E synthase): PMID 17928629
- PTHLH (parathyroid hormone like hormone): PMID 17554373
- RGS4 (regulator of G protein signaling 4): PMID 18260825
- RIPK2 (receptor interacting serine/threonine kinase 2): PMID 19693652
- S100A6 (S100 calcium binding protein A6): PMID 12859951
- SAA2 (serum amyloid A2): PMID 8244997
- SDC1 (syndecan 1): PMID 16132527
- SELE (selectin E): PMID 10946302, 12885753, 19422386, 11827962, 23042817, 8878392
- SERPINB1 (serpin family B member 1): PMID 10861849
- SIRT1 (sirtuin 1): PMID 20617556
- SLC25A27 (solute carrier family 25 member 27): PMID 20385226
- SNAI1 (snail family transcriptional repressor 1): PMID 17665043, 18477483, 19538137
- SOD2 (superoxide dismutase 2): PMID 11880364, 14515147, 19507253, 15330761, 18779124
- STK39 (serine/threonine kinase 39): PMID 18787102
- TBP (TATA-box binding protein): PMID 7706261, 9023117
- TBX21 (T-box transcription factor 21): PMID 17407192
- TF (transferrin): PMID 12744731, 22119392
- TFF1 (trefoil factor 1): PMID 17565651
- TFF3 (trefoil factor 3): PMID 12912861, 12297725
- TLR2 (toll like receptor 2): PMID 12686724, 19779021
- TLR7 (toll like receptor 7): PMID 16423052, 20658750
- TNC (tenascin C): PMID 9154819, 20723226
- TNF (tumor necrosis factor): PMID 10079106, 10748079, 11749970, 12058956, 12686724, 15013838, 16707469, 16916598, 17407192, 18057724, 20066113, 7876168 and 15 more
- TNFAIP3 (TNF alpha induced protein 3): PMID 11880364, 19343319, 10807933
- TNFRSF10B (TNF receptor superfamily member 10b): PMID 18599488, 18523266, 19351839
- TNFRSF13C (TNF receptor superfamily member 13C): PMID 20025535
- TRAF1 (TNF receptor associated factor 1): PMID 11297551, 17018379, 19343319, 9733827, 10823821, 14991743, 17673602
- TWIST1 (twist family bHLH transcription factor 1): PMID 22253230
- UPP1 (uridine phosphorylase 1): PMID 20544543
- VCAM1 (vascular cell adhesion molecule 1): PMID 10329958, 10946302, 11359843, 16317091, 16385502, 19281832, 19422386, 22708120, 10553096, 10833420, 16453001, 23042817
- VEGFD (vascular endothelial growth factor D): PMID 18941249

Repressed targets (29):
- PCK2 (phosphoenolpyruvate carboxykinase 2, mitochondrial): PMID 20137375
- AR (androgen receptor): PMID 14715080, 15517885, 16619263
- ALOX5 (arachidonate 5-lipoxygenase): PMID 15517885
- THBD (thrombomodulin): PMID 17211835, 22406829
- YY1 (YY1 transcription factor): PMID 16784892, 17438126
- EPCAM (epithelial cell adhesion molecule): PMID 11505407
- SERPINA3 (serpin family A member 3): PMID 11027208
- TIMP1 (TIMP metallopeptidase inhibitor 1): PMID 14600595
- KLK3 (kallikrein related peptidase 3): PMID 15517885
- BCL2L11 (BCL2 like 11): PMID 18223231
- COL2A1 (collagen type II alpha 1 chain): PMID 19022820
- CYP19A1 (cytochrome P450 family 19 subfamily A member 1): PMID 15459115, 18519709
- BHMT (betaine--homocysteine S-methyltransferase): PMID 16953798
- TRIB3 (tribbles pseudokinase 3): PMID 12736262
- GKN2 (gastrokine 2): PMID 17595528
- COL1A2 (collagen type I alpha 2 chain): PMID 10201951
- PPARD (peroxisome proliferator activated receptor delta): PMID 14708613
- BACE1 (beta-secretase 1): PMID 17385716
- ABCA1 (ATP binding cassette subfamily A member 1): PMID 17135302
- AKT1 (AKT serine/threonine kinase 1): PMID 18031796
- PDK4 (pyruvate dehydrogenase kinase 4): PMID 21625432
- GNRH2 (gonadotropin releasing hormone 2): PMID 17451432
- BAX (BCL2 associated X, apoptosis regulator): PMID 18158998, 20056115
- AKT2 (AKT serine/threonine kinase 2): PMID 20514445
- EGR1 (early growth response 1): PMID 21983014
- IL1A (interleukin 1 alpha): PMID 17612514
- PGR (progesterone receptor): PMID 8626413
- REPS2 (RALBP1 associated Eps domain containing 2): PMID 15184881
- LTC4S (leukotriene C4 synthase): PMID 12574384

Targets reported both ways (22):
- FAS (Fas cell surface death receptor): PMID 19628709, 9733827, 16784892, 10871852, 16317104
- SERPINE1 (serpin family E member 1): PMID 11757833, 12675842, 15631825
- IL6 (interleukin 6): PMID 10329846, 10903137, 11327783, 11504280, 12058956, 12887736, 14532843, 15756023, 16984731, 17040605, 17196927, 18057724 and 27 more
- BCL2L1 (BCL2 like 1): PMID 12226754, 14978135, 15756023, 15856023, 15986355, 16904634, 18223231, 20066113, 20585448, 15231833, 10733571, 10925251 and 3 more
- CFLAR (CASP8 and FADD like apoptosis regulator): PMID 15986355, 19343319, 15723831, 18222423
- MCL1 (MCL1 apoptosis regulator, BCL2 family member): PMID 18223231, 18761050, 19303700
- VEGFA (vascular endothelial growth factor A): PMID 15856023, 16684540, 17407600, 18056465, 15517885, 12160329, 17673602, 18184402, 20103608, 20538607
- PTGS2 (prostaglandin-endoperoxide synthase 2): PMID 10827178, 12471036, 15368354, 15387324, 15547942, 15555528, 15997464, 16624933, 16820889, 18057724, 18294142, 19618291 and 17 more
- MYC (MYC proto-oncogene, bHLH transcription factor): PMID 17018379, 18566231, 11114727, 12894581, 17673602, 17944672, 18184402, 19469019, 19766095, 21790895
- CXCL8 (C-X-C motif chemokine ligand 8): PMID 10506755, 10530453, 11297551, 11564889, 12058956, 15350531, 15387324, 15688424, 15958549, 16764699, 17040605, 17041011 and 34 more
- PTEN (phosphatase and tensin homolog): PMID 17334236, 19940030
- XIAP (X-linked inhibitor of apoptosis): PMID 15041463, 15756023, 18223231, 18566231, 18761050, 14739605, 16157589, 16453001, 18978816
- BCL2 (BCL2 apoptosis regulator): PMID 14978135, 18158998, 19259124, 20446017, 21503108, 15120608, 18031796, 18566231, 14739605, 16022909, 16453001, 17673602 and 4 more
- TLR3 (toll like receptor 3): PMID 20658750, 16423052
- BIRC3 (baculoviral IAP repeat containing 3): PMID 10733571, 11297551, 11880364, 12010810, 19343319, 15231833, 15723831, 18566231, 10823821, 15050749, 17000776, 17673602
- TRAF2 (TNF receptor associated factor 2): PMID 15041463, 15723831, 19392652
- TNFSF10 (TNF superfamily member 10): PMID 11544302, 20542572, 21243522
- CDKN1A (cyclin dependent kinase inhibitor 1A): PMID 18269916, 18954936
- MMP9 (matrix metallopeptidase 9): PMID 10359016, 12193473, 14600595, 15536164, 16014933, 16687076, 17121934, 17174275, 17186550, 17498959, 18056465, 18298869 and 26 more
- BIRC2 (baculoviral IAP repeat containing 2): PMID 12010810, 15756023, 18566231, 12687011, 15050749, 16453001, 17673602, 20103608
- NFKBIA (NFKB inhibitor alpha): PMID 12885753, 11744993, 15499023, 17876798
- CCND1 (cyclin D1): PMID 10409765, 10464245, 11861406, 15756023, 15856023, 17407600, 18341653, 19263436, 22306268, 18566231, 12894581, 16453001 and 6 more

Targets, direction not stated (114):
- ADORA2A (adenosine A2a receptor): PMID 17082635
- ADORA3 (adenosine A3 receptor): PMID 17216675
- AGT (angiotensinogen): PMID 10628750, 8613256
- ALOX5AP (arachidonate 5-lipoxygenase activating protein): PMID 20194722
- BDKRB1 (bradykinin receptor B1): PMID 15705059
- BTG2 (BTG anti-proliferation factor 2): PMID 17363596
- BTS1: PMID 9030974
- CARD8 (caspase recruitment domain family member 8): PMID 17878386
- CARM1 (coactivator associated arginine methyltransferase 1): PMID 20462455
- CASP3 (caspase 3): PMID 20056115
- CASP9 (caspase 9): PMID 20056115
- CCK (cholecystokinin): PMID 11022044
- CCL13 (C-C motif chemokine ligand 13): PMID 10049733
- CCL19 (C-C motif chemokine ligand 19): PMID 17182562
- CCL4 (C-C motif chemokine ligand 4): PMID 11342414
- CCR5 (C-C motif chemokine receptor 5): PMID 12745546, 19469019, 9840284
- CD28 (CD28 molecule): PMID 16365455
- CD38 (CD38 molecule): PMID 17322278, 18341691, 18441094
- CD40LG (CD40 ligand): PMID 11160303, 11529914, 21243522
- CD69 (CD69 molecule): PMID 10480634
- CD74 (CD74 molecule): PMID 8164652
- COL1A1 (collagen type I alpha 1 chain): PMID 11277268
- COL7A1 (collagen type VII alpha 1 chain): PMID 10086338
- CR2 (complement C3d receptor 2): PMID 12444129
- CREB3 (cAMP responsive element binding protein 3): PMID 17296613
- CSF2 (colony stimulating factor 2): PMID 18285351
- CSNK2A1 (casein kinase 2 alpha 1): PMID 19027835
- CXCL2 (C-X-C motif chemokine ligand 2): PMID 17363596
- CXCL5 (C-X-C motif chemokine ligand 5): PMID 11559712
- CYP1A1 (cytochrome P450 family 1 subfamily A member 1): PMID 19928584
- CYP27B1 (cytochrome P450 family 27 subfamily B member 1): PMID 19928584
- CYP2E1 (cytochrome P450 family 2 subfamily E member 1): PMID 19928584
- CYP3A4 (cytochrome P450 family 3 subfamily A member 4): PMID 16608838
- CYP3A7 (cytochrome P450 family 3 subfamily A member 7): PMID 19928584
- DEFB4A (defensin beta 4A): PMID 11207625
- DRD2 (dopamine receptor D2): PMID 17317773, 18354387
- E2F1 (E2F transcription factor 1): PMID 16725311
- EDN1 (endothelin 1): PMID 21334436
- ELF3 (E74 like ETS transcription factor 3): PMID 12746898
- ERAP1 (endoplasmic reticulum aminopeptidase 1): PMID 20103633
- ERAP2 (endoplasmic reticulum aminopeptidase 2): PMID 20103633
- F3 (coagulation factor III, tissue factor): PMID 11057875, 11157486, 19167713, 9867853
- F8 (coagulation factor VIII): PMID 10959692
- FBP1 (fructose-bisphosphatase 1): PMID 11023824
- FGF7 (fibroblast growth factor 7): PMID 9869450
- FOXO3 (forkhead box O3): PMID 19299143
- GADD45G (growth arrest and DNA damage inducible gamma): PMID 23681230
- GCLC (glutamate-cysteine ligase catalytic subunit): PMID 11233143
- GRIN1 (glutamate ionotropic receptor NMDA type subunit 1): PMID 15950782
- GSK3A (glycogen synthase kinase 3 alpha): PMID 11579131
- HDAC1 (histone deacetylase 1): PMID 23027620
- HDAC7 (histone deacetylase 7): PMID 21243522
- HES1 (hes family bHLH transcription factor 1): PMID 17876798
- HIF1A (hypoxia inducible factor 1 subunit alpha): PMID 18498249
- HLA-F (major histocompatibility complex, class I, F): PMID 11137213
- HMOX1 (heme oxygenase 1): PMID 8016102
- IER3 (immediate early response 3): PMID 12360408
- IGF2BP2 (insulin like growth factor 2 mRNA binding protein 2): PMID 17426251
- IL17A (interleukin 17A): PMID 21243522
- IL2RA (interleukin 2 receptor subunit alpha): PMID 11781710, 9135552
- IL4 (interleukin 4): PMID 12516545
- ITGAX (integrin subunit alpha X): PMID 7678251
- KDM2A (lysine demethylase 2A): PMID 20080798
- MADCAM1 (mucosal vascular addressin cell adhesion molecule 1): PMID 15483224
- MGMT (O-6-methylguanine-DNA methyltransferase): PMID 22675172
- MICA (MHC class I polypeptide-related sequence A): PMID 15494508
- MIF (macrophage migration inhibitory factor): PMID 18710704
- MMP3 (matrix metallopeptidase 3): PMID 11376631
- MT-CO1 (mitochondrially encoded cytochrome c oxidase I): PMID 19570036
- MUC17 (mucin 17, cell surface associated): PMID 16737958
- MUC5AC (mucin 5AC, oligomeric mucus/gel-forming): PMID 19841186
- MUC5B (mucin 5B, oligomeric mucus/gel-forming): PMID 20935193
- MUC6 (mucin 6, oligomeric mucus/gel-forming (gene/pseudogene)): PMID 15979574
- NCOR1 (nuclear receptor corepressor 1): PMID 17876798
- NCOR2 (nuclear receptor corepressor 2): PMID 17876798
- NFKBIZ (NFKB inhibitor zeta): PMID 20220144
- NPPB (natriuretic peptide B): PMID 15837525
- NRF1 (nuclear respiratory factor 1): PMID 20587593
- OLFM4 (olfactomedin 4): PMID 18764868
- OLR1 (oxidized low density lipoprotein receptor 1): PMID 15001526
- PCYT2 (phosphate cytidylyltransferase 2, ethanolamine): PMID 18583706
- PIGR (polymeric immunoglobulin receptor): PMID 10803841
- PLA2G2A (phospholipase A2 group IIA): PMID 11899260
- POU2F2 (POU class 2 homeobox 2): PMID 9360945
- PPARA (peroxisome proliferator activated receptor alpha): PMID 10542237
- PPIG (peptidylprolyl isomerase G): PMID 19928584
- PSMB10 (proteasome 20S subunit beta 10): PMID 18694960
- PSMB9 (proteasome 20S subunit beta 9): PMID 18694960
- PTGER4 (prostaglandin E receptor 4): PMID 23300802
- PTGFR (prostaglandin F receptor): PMID 16855208
- PTPN13 (protein tyrosine phosphatase non-receptor type 13): PMID 11696979, 16306044
- PTPN6 (protein tyrosine phosphatase non-receptor type 6): PMID 18948549
- SAA1 (serum amyloid A1): PMID 23391827
- SFTPA1 (surfactant protein A1): PMID 12040027
- SLC9A2 (solute carrier family 9 member A2): PMID 11254504
- SOCS3 (suppressor of cytokine signaling 3): PMID 23335796
- STAT1 (signal transducer and activator of transcription 1): PMID 25040843
- STAT3 (signal transducer and activator of transcription 3): PMID 25040843
- STAT4 (signal transducer and activator of transcription 4): PMID 17046972
- TAP1 (transporter 1, ATP binding cassette subfamily B member): PMID 18694960
- TAP2 (transporter 2, ATP binding cassette subfamily B member): PMID 18694960
- TAPBP (TAP binding protein): PMID 18694960
- TERT (telomerase reverse transcriptase): PMID 18541630
- TLR9 (toll like receptor 9): PMID 25194054
- TNFRSF10A (TNF receptor superfamily member 10a): PMID 21243522
- TNFRSF9 (TNF receptor superfamily member 9): PMID 12706838
- TNFSF14 (TNF superfamily member 14): PMID 21243522
- TNIP3 (TNFAIP3 interacting protein 3): PMID 18081698
- TP53 (tumor protein p53): PMID 10348347, 11032029, 15155458
- TRIM21 (tripartite motif containing 21): PMID 23391827
- TRPC1 (transient receptor potential cation channel subfamily C member 1): PMID 16709572
- TSLP (thymic stromal lymphopoietin): PMID 22270071
- VWF (von Willebrand factor): PMID 10848823
- WT1 (WT1 transcription factor): PMID 11243407
